L-methionine biosynthesis via de novo pathway in Geobacillus kaustophilus (strain HTA426)

Class: Amino-acid biosynthesis

Sub-pathway: O-acetyl-L-homoserine from L-homoserine
Step 1 of 1: Homoserine O-acetyltransferase, gene metAA (GK1787), UniProt Q5KZ14, EC 2.3.1.31
  L-homoserine + acetyl-CoA = O-acetyl-L-homoserine + CoA [RHEA:13701]
  Location: Cytoplasm
  Function: Transfers an acetyl group from acetyl-CoA to L-homoserine, forming acetyl-L-homoserine.
  Evidence for the pathway: by sequence model
